Pathway figure: Expression of genes that function in leukocyte activation in uninfected fetuses
Paper: Genome-wide analysis of the transcriptional response to porcine reproductive and respiratory syndrome virus infection at the maternal/fetal interface and in the fetus. Jamie M. Wilkinson, et al. BMC Genomics. 2016;17:383. PMC4875603, F6
Automatic matches of the figure's words to Homo sapiens gene names (unchecked): CD209, CLEC4G, BPI, CPE, TG, HAVCR1, SPP1, INHBA, MMP9, SAA1, MPZ, RBP4, NPPA, PMP2, PLP1

Caption: Expression of genes that function in leukocyte activation in uninfected fetuses. Expression of differentially expressed genes from the UNINF v CON contrast in fetus that are annotated with the term ‘activation of leukocytes’ in Ingenuity Pathway Analysis (IPA). Gene color indicates strength and direction of expression change: red color represents upregulation of gene expression in UNINF group; green color represents downregulation of gene expression in UNINF group. Arrow color indicates whether the observed direction of expression for that gene and its potential effect on leukocyte activation is consistent with what would be expected based on experimental evidence curated in the Ingenuity Knowledge Base. An orange line indicates that the direction of expression of that gene is consistent with activation. A yellow line indicates that the direction of expression of that gene is consistent with inhibition. A grey line indicates no known relationship. The predominance of orange arrows reflects the fact that this function exhibited a tendency to be activated by biological function analysis in IPA (Z score of 1.967)
